Category: class b2 adhesion adhesion
Organism: Homo sapiens
Source: GPCRdb, functional category of intercellular communication
Parent category: receptor

Members (33):
- ADGRA1, ADGRA2, ADGRA3, ADGRB1, ADGRB2, ADGRB3, ADGRD1, ADGRD2, ADGRE1, ADGRE2, ADGRE3, ADGRE4P, ADGRE5, ADGRF1, ADGRF2P, ADGRF3, ADGRF4, ADGRF5, ADGRG1, ADGRG2, ADGRG3, ADGRG4, ADGRG5, ADGRG6, ADGRG7, ADGRL1, ADGRL2, ADGRL3, ADGRL4, ADGRV1, CELSR1, CELSR2, CELSR3